EC 3.4.22.27: cathepsin S (BRENDA) (part 10 of 19)
Reaction: similar to cathepsin L, but with much less activity on Z-Phe-Arg-/-NHMec, and additional information activity on the Z-Val-Val-Arg-/- compound

Ki (continued):
- 0.0109 mM for 2-[[3-(4-chloro-5-hydroxy-2-methoxyphenyl)-4-oxo-3,4-dihydroquinazolin-2-yl]sulfanyl]-N-[(1S)-1-cyano-1,2-dimethylpropyl]acetamide (in 0.5 M MES, 2 mM DTT at pH 6.0); Homo sapiens [Markt 2008]
- 0.01458 mM for 2,2'-[[3-(trifluoromethyl)phenyl]imino]bis[N-(4-methylphenyl)acetamide] (in 0.5 M MES, 2 mM DTT at pH 6.0); Homo sapiens [Markt 2008]
- 0.01527 mM for N-[2-oxo-2-[(2Z)-2-(2-oxo-1,2-dihydro-3H-indol-3-ylidene)hydrazino]ethyl]-2-pyridin-2-yl-1H-benzimidazole-1-carboxamide (in 0.5 M MES, 2 mM DTT at pH 6.0); Homo sapiens [Markt 2008]
- 0.0156 mM for (2S)-4-morpholin-4-yl-4-oxo-N-(2-[[4-(trifluoromethoxy)phenyl]amino]ethyl)-2-[4-(trifluoromethyl)phenyl]butanamide; Homo sapiens [Chatterjee 2007]
- 0.01663 mM for methyl (2Z)-4-[4-(dimethylamino)phenyl]-4-oxo-2-[(phenylcarbonyl)hydrazono]butanoate (in 0.5 M MES, 2 mM DTT at pH 6.0); Homo sapiens [Markt 2008]
- 0.01853 mM for (2S)-N-[(1S)-2-methyl-1-([[4-(trifluoromethoxy)phenyl]amino]methyl)propyl]-4-morpholin-4-yl-4-oxo-2-[3-(trifluoromethyl)phenyl]butanamide; Homo sapiens [Chatterjee 2007]
- 0.01948 mM for N-[2-(1-methylethyl)phenyl]-Na-(phenoxycarbonyl)-L-tryptophanamide (in 0.5 M MES, 2 mM DTT at pH 6.0); Homo sapiens [Markt 2008]
- 0.02 mM for o-aminobenzoic acid-Val-Leu-Phe-Glu-Lys-Gln-N-(2,4-dinitrophenyl)ethylendiamine (substrate N-benzyloxycarbonyl-L-Phe-Arg-7-amido-4-methylcoumarin); Homo sapiens [Coppini 2010]
- 0.024 mM for (2R)-2-benzyl-N-[(1S)-1-methyl-2-[[4-(trifluoromethoxy)phenyl]amino]ethyl]-4-morpholin-4-yl-4-oxobutanamide (Ki above 0.024 mM); Homo sapiens [Chatterjee 2007]
- 0.025 mM for o-aminobenzoic acid-Leu-Phe-Glu-Lys-Gln-N-(2,4-dinitrophenyl)ethylendiamine (substrate N-benzyloxycarbonyl-L-Phe-Arg-7-amido-4-methylcoumarin); Homo sapiens [Coppini 2010]
- 0.026 mM for 1-cyano-(D)-Pro-(D)-Leu methyl ester (pH 6.5, 23°C); Homo sapiens [Rydzewski 2002]
- 0.02817 mM for [2-[[(4-chlorophenyl)sulfanyl]methyl]-4-hydroxy-6,7-dimethoxyquinazolin-3(4H)-yl]acetonitrile (in 0.5 M MES, 2 mM DTT at pH 6.0); Homo sapiens [Markt 2008]
- 0.03 mM for 1-cyano-(D)-Pro-Leu benzylamide (pH 6.5, 23°C); Homo sapiens [Rydzewski 2002]
- 0.054 mM for 1-cyano-(D)-Pro-Ala methyl ester (pH 6.5, 23°C); Homo sapiens [Rydzewski 2002]
- 0.05686 mM for 2-hydroxy-N'-[1H-indol-3-yl(oxo)acetyl]-2,2-diphenylacetohydrazide (in 0.5 M MES, 2 mM DTT at pH 6.0); Homo sapiens [Markt 2008]
- 0.1 mM for (2R)-2-(cyclohexylmethyl)-N-[2-[(4-fluorophenyl)amino]ethyl]-4-morpholin-4-yl-4-oxobutanamide (Ki above 0.1 mM); Homo sapiens [Chatterjee 2007]
- 0.1 mM for (2S)-N-[(1S)-2-methyl-1-([[4-(trifluoromethoxy)phenyl]amino]methyl)propyl]-4-morpholin-4-yl-4-oxo-2-[2-(trifluoromethyl)phenyl]butanamide (Ki above 0.1 mM); Homo sapiens [Chatterjee 2007]
- 0.1 mM for (3R)-3-(cyclohexylmethyl)-N-[2-[(4-fluorophenyl)amino]ethyl]-4-morpholin-4-yl-4-oxobutanamide (Ki above 0.1 mM); Homo sapiens [Chatterjee 2007]
- 0.1982 mM for N-(4-cyano-1-phenyl-1H-pyrazol-5-yl)-2-[(4-ethyl-5-thiophen-2-yl-4H-1,2,4-triazol-3-yl)sulfanyl]acetamide (in 0.5 M MES, 2 mM DTT at pH 6.0); Homo sapiens [Markt 2008]
- 0.4377 mM for 1,1-bis(cyanomethyl)-3-[1-methyl-1-[3-(1-methylethenyl)phenyl]ethyl]urea (in 0.5 M MES, 2 mM DTT at pH 6.0); Homo sapiens [Markt 2008]
- 146.3 mM for 2-(4-tert-butylphenyl)-5-[[2-(3,4-dimethoxyphenyl)ethyl]amino]-1,3-oxazole-4-carbonitrile (in 0.5 M MES, 2 mM DTT at pH 6.0); Homo sapiens [Markt 2008]
- 3.39 mM for 4-[(4-[(E)-[(cyanoacetyl)hydrazono]methyl]phenoxy)methyl]benzoic acid (in 0.5 M MES, 2 mM DTT at pH 6.0); Homo sapiens [Markt 2008]
- for (2S)-2-amino-N-[(1S)-2-(biphenyl-4-yl)-1-cyanoethyl]butanamide (value above 0.01); Homo sapiens [Li 2009]
- for N2-(morpholin-4-ylcarbonyl)-N-[(1E,3S)-5-phenyl-1-(phenylsulfonyl)pent-1-en-3-yl]-L-leucinamide (value below 0.0000001); Homo sapiens [Li 2009]

IC50:
- 0.00000001 mM for N-(cyanomethyl)-4-methyl-2-(3-pyridin-3-ylphenyl)-pentanamide (IC50 above 0.01 nM); Homo sapiens [Robichaud 2003]
- 0.00000016 mM for methyl (2R)-2-[[(1S)-1-(4-bromophenyl)-2,2,2-trifluoroethyl]amino]-3-[(1-cyanocyclopropyl)amino]-3-oxopropane-1-sulfinate; Mus musculus [Gauthier 2007]
- 0.0000002 mM for 1,2-dichloro-4-([[(2R)-3-[(1-cyanocyclopropyl)amino]-3-oxo-2-[[(1S)-2,2,2-trifluoro-1-(4-fluorophenyl)ethyl]amino]propyl]sulfinyl]oxy)benzene; Homo sapiens [Gauthier 2007]
- 0.0000002 mM for 1,2-dichloro-4-([[(2R)-3-[(1-cyanocyclopropyl)amino]-3-oxo-2-[[(1S)-2,2,2-trifluoro-1-phenylethyl]amino]propyl]sulfinyl]oxy)benzene; Homo sapiens [Gauthier 2007]
- 0.0000002 mM for 1,2-dichloro-4-([[(2R)-3-[(1-cyanocyclopropyl)amino]-3-oxo-2-[[(1S)-2,2,2-trifluoro-1-phenylethyl]amino]propyl]sulfinyl]oxy)benzene (IC50 less than 0.2 mM); Mus musculus [Gauthier 2007]
- 0.0000002 mM for 1-bromo-3-([[(2R)-3-[(1-cyanocyclopropyl)amino]-3-oxo-2-[[(1S)-2,2,2-trifluoro-1-phenylethyl]amino]propyl]sulfinyl]oxy)benzene; Homo sapiens [Gauthier 2007]
- 0.0000002 mM for 1-bromo-3-([[(2R)-3-[(1-cyanocyclopropyl)amino]-3-oxo-2-[[(1S)-2,2,2-trifluoro-1-phenylethyl]amino]propyl]sulfinyl]oxy)benzene (IC50 less than 0.2 mM); Mus musculus [Gauthier 2007]
- 0.0000002 mM for 1-bromo-4-([[(2R)-3-[(1-cyanocyclopropyl)amino]-3-oxo-2-[[(1S)-2,2,2-trifluoro-1-phenylethyl]amino]propyl]sulfinyl]oxy)benzene; Mus musculus [Gauthier 2007]
- 0.0000002 mM for N-(1-cyanocyclopropyl)-3-[(3,4-dichlorophenyl)sulfonyl]-N2-[(1S)-2,2,2-trifluoro-1-(4-fluorophenyl)ethyl]-L-alaninamide; Homo sapiens [Wiener 2010c]
- 0.0000003 mM for 1-[([[(2R)-3-[(1-cyanocyclopropyl)amino]-3-oxo-2-[[(1S)-2,2,2-trifluoro-1-(4-fluorophenyl)ethyl]amino]propyl]sulfinyl]oxy)methyl]-2,3-difluorobenzene; Homo sapiens [Gauthier 2007]
- 0.0000003 mM for 1-[([[(2R)-3-[(1-cyanocyclopropyl)amino]-3-oxo-2-[[(1S)-2,2,2-trifluoro-1-phenylethyl]amino]propyl]sulfinyl]oxy)methyl]-2,3-difluorobenzene; Homo sapiens [Gauthier 2007]
- 0.0000003 mM for 1-bromo-4-([[(2R)-3-[(1-cyanocyclopropyl)amino]-3-oxo-2-[[(1S)-2,2,2-trifluoro-1-phenylethyl]amino]propyl]sulfinyl]oxy)benzene; Homo sapiens [Gauthier 2007]
- 0.0000004 mM for 1-[(1S)-1-[[(1R)-2-[(1-cyanocyclopropyl)amino]-1-[[(2-methylpropoxy)sulfinyl]methyl]-2-oxoethyl]amino]-2,2,2-trifluoroethyl]-4-fluorobenzene; Homo sapiens [Gauthier 2007]
- 0.0000004 mM for 1-[(1S)-1-[[(1R)-2-[(1-cyanocyclopropyl)amino]-1-[[(4-fluorophenoxy)sulfinyl]methyl]-2-oxoethyl]amino]-2,2,2-trifluoroethyl]-4-fluorobenzene; Homo sapiens [Gauthier 2007]
- 0.0000004 mM for N-(1-cyanocyclopropyl)-3-[(4-fluorophenyl)sulfonyl]-N2-[(1S)-2,2,2-trifluoro-1-(4-fluorophenyl)ethyl]-L-alaninamide; Homo sapiens [Wiener 2010c]
- 0.0000005 mM for 1-[(1S)-1-[[(1R)-2-[(1-cyanocyclopropyl)amino]-1-[[(cyclopropylmethoxy)sulfinyl]methyl]-2-oxoethyl]amino]-2,2,2-trifluoroethyl]-4-fluorobenzene; Homo sapiens [Gauthier 2007]
- 0.0000005 mM for 1-[([[(2R)-3-[(1-cyanocyclopropyl)amino]-3-oxo-2-[[(1S)-2,2,2-trifluoro-1-phenylethyl]amino]propyl]sulfinyl]oxy)methyl]-4-fluorobenzene; Homo sapiens [Gauthier 2007]
- 0.0000005 mM for LHVS; Mus musculus [Gauthier 2007]
- 0.0000005 mM for N-(1-cyanocyclopropyl)-3-[(4-fluorobenzyl)sulfonyl]-N2-[(1S)-2,2,2-trifluoro-1-phenylethyl]-L-alaninamide; Homo sapiens [Wiener 2010c]
- 0.0000006 mM for [(1S)-1-[[(1R)-2-[(1-cyanocyclopropyl)amino]-1-[[(cyclopropylmethoxy)sulfinyl]methyl]-2-oxoethyl]amino]-2,2,2-trifluoroethyl]benzene; Homo sapiens [Gauthier 2007]
- 0.0000006 mM for methyl (2R)-3-[(1-cyanocyclopropyl)amino]-3-oxo-2-[[(1S)-2,2,2-trifluoro-1-(4-fluorophenyl)ethyl]amino]propane-1-sulfinate; Mus musculus [Gauthier 2007]
- 0.0000007 mM for 2-[([[(2R)-3-[(1-cyanocyclopropyl)amino]-3-oxo-2-[[(1S)-2,2,2-trifluoro-1-(4-fluorophenyl)ethyl]amino]propyl]sulfinyl]oxy)methyl]-1,3-difluorobenzene; Homo sapiens [Gauthier 2007]
- 0.0000008 mM for 1-[([[(2R)-3-[(1-cyanocyclopropyl)amino]-3-oxo-2-[[(1S)-2,2,2-trifluoro-1-(4-fluorophenyl)ethyl]amino]propyl]sulfinyl]oxy)methyl]-2,3-difluorobenzene; Mus musculus [Gauthier 2007]
- 0.0000009 mM for 1-[(1S)-1-[[(1R)-2-[(1-cyanocyclopropyl)amino]-1-[[(cyclopropylmethoxy)sulfinyl]methyl]-2-oxoethyl]amino]-2,2,2-trifluoroethyl]-4-fluorobenzene; Mus musculus [Gauthier 2007]
- 0.000001 mM for 2-([5-[1-[2-hydroxy-3-[4-(pyridin-2-yl)piperidin-1-yl]propyl]-5-(methylsulfonyl)-4,5,6,7-tetrahydro-1H-pyrazolo[4,3-c]pyridin-3-yl]-2-(trifluoromethyl)phenyl]sulfanyl)-1-(pyrrolidin-1-yl)ethanone; Homo sapiens [Wiener 2010b]
- 0.000001 mM for N-benzyl-2-cyano-4-[(1-methylpiperidin-4-yl)oxy]-6-[(spiro[2.5]oct-6-ylmethyl)amino]pyrimidine-5-carboxamide (inhibition is determined by a fluorometric assay with recombinant Cat S); Homo sapiens [Irie 2008b]
- 0.000001 mM for N2-(7-chloro-1,3-benzoxazol-2-yl)-3-cyclohexyl-N-[2-[(4-methoxyphenyl)amino]-1-methylethyl]-L-alaninamide (IC50: 1 nM); Homo sapiens [Tully 2006a]
- 0.0000011 mM for (4R)-N-[1-(1,3-benzoxazol-2-yl)-1-oxobutan-2-yl]-1-(3-chlorobenzoyl)-4-(phenylsulfonyl)-L-prolinamide (pH and temperature not specified in the publication); Homo sapiens [Kim. M.; Jeon. J.; Song. J.; Suh. K.H.; Kim. Y.H.; Min. K.H.; Lee. K.O. 2013]
- 0.0000012 mM for LHVS; Homo sapiens [Gauthier 2007]
- 0.0000013 mM for 2-([[(2R)-3-[(1-cyanocyclopropyl)amino]-3-oxo-2-[[(1S)-2,2,2-trifluoro-1-phenylethyl]amino]propyl]sulfinyl]oxy)-2,3-dihydro-1,3-benzothiazole; Homo sapiens [Gauthier 2007]
- 0.0000013 mM for 4-[4-[3-(4-methylpiperazin-1-yl)propoxy]-3-(trifluoromethyl)phenyl]pyrimidine-2-carbonitrile (pH and temperature not specified in the publication); Homo sapiens [Cai 2010c]
- 0.0000017 mM for LHVS; Rattus norvegicus [Gauthier 2007]
- 0.0000018 mM for 2-[([[(2R)-3-[(1-cyanocyclopropyl)amino]-3-oxo-2-[[(1S)-2,2,2-trifluoro-1-(4-fluorophenyl)ethyl]amino]propyl]sulfinyl]oxy)methyl]biphenyl; Homo sapiens [Gauthier 2007]
- 0.0000018 mM for methyl (2R)-3-[(1-cyanocyclopropyl)amino]-3-oxo-2-[[(1S)-2,2,2-trifluoro-1-(4-fluorophenyl)ethyl]amino]propane-1-sulfinate; Homo sapiens [Gauthier 2007]
- 0.0000018 mM for N-(1-cyanocyclopropyl)-3-(methylsulfonyl)-N2-[(1S)-2,2,2-trifluoro-1-(4-fluorophenyl)ethyl]-L-alaninamide; Homo sapiens [Wiener 2010c]
- 0.0000019 mM for (2R)-N-[(3R)-3-cyano-1-cyclohexylpyrrolidin-3-yl]-4-(morpholin-4-yl)-4-oxo-2-(1,2,3,4-tetrahydronaphthalen-2-ylmethyl)butanamide; Homo sapiens [Wiener 2010c]
- 0.0000019 mM for (2R)-N-[(3R)-3-cyano-1-cyclohexylpyrrolidin-3-yl]-4-morpholin-4-yl-4-oxo-2-(1,2,3,4-tetrahydronaphthalen-2-ylmethyl)butanamide; Homo sapiens [Bekkali 2007]
- 0.0000019 mM for N-[(3S)-4-benzyloxy-3-[[[2-[(3-nitrobenzoyl)amino]cyclohexyl-L-alanyl]carbonyl]amino]-1,2-dioxobutyl]glycine ethyl ester (pH 6.5, 37°C); Homo sapiens [Chen 2010]
- 0.000002 mM for (4R)-N-[1-(1,3-benzoxazol-2-yl)-1-oxobutan-2-yl]-1-(4-chlorobenzoyl)-4-(phenylsulfonyl)-L-prolinamide (pH and temperature not specified in the publication); Homo sapiens [Kim. M.; Jeon. J.; Song. J.; Suh. K.H.; Kim. Y.H.; Min. K.H.; Lee. K.O. 2013]
- 0.000002 mM for 2-cyano-N-methyl-4-[2-(1-methylpiperidin-4-yl)ethoxy]-6-[(spiro[2.5]oct-6-ylmethyl)amino]pyrimidine-5-carboxamide; Homo sapiens [Wiener 2010c]
- 0.000002 mM for 2-cyano-N-methyl-4-[2-(1-methylpiperidin-4-yl)ethoxy]-6-[(spiro[2.5]oct-6-ylmethyl)amino]pyrimidine-5-carboxamide (determined by a fluorometric assay with recombinant catS employing L-Leu-Leu-Arg-7-amido-4-methylcoumarin as synthetic substrate); Homo sapiens [Irie 2008c]
- 0.000002 mM for 2-cyano-N-methyl-4-[2-(1-methylpiperidin-4-yl)ethoxy]-6-[(spiro[2.5]oct-6-ylmethyl)amino]pyrimidine-5-carboxamide (inhibition is determined by a fluorometric assay with recombinant Cat S); Homo sapiens [Irie 2008b]
- 0.000002 mM for 3-cyclohexyl-N2-([4-[(4,6-dimethylpyrimidin-2-yl)amino]phenyl]acetyl)-N-[2-[(4-methoxyphenyl)amino]ethyl]-L-alaninamide (IC50: 2.0 nM); Homo sapiens [Liu 2005]
- 0.000002 mM for 4-[[2-cyano-7-(2-cyclohexylethyl)-7H-pyrrolo[2,3-d]pyrimidine-6-yl]methoxy]benzamide (inhibition profiles are determined by a fluorometric assay with recombinant CAT S employing Z-Leu-Leu-Arg-7-amido-4-methylcoumarin as synthetic substrate); Homo sapiens [Irie 2008a]
- 0.000002 mM for 5-bromo-4-[2-(1-methylpiperidin-4-yl)ethoxy]-6-[(spiro[2.5]oct-6-ylmethyl)amino]pyrimidine-2-carbonitrile (inhibition is determined by a fluorometric assay with recombinant Cat S); Homo sapiens [Irie 2008b]
- 0.000002 mM for 6-(4-chlorobenzyl)-7-(3,3-dimethylbutyl)-7H-pyrrolo[2,3-d]pyrimidine-2-carbonitrile (inhibition profiles are determined by a fluorometric assay with recombinant CAT S employing Z-Leu-Leu-Arg-7-amido-4-methylcoumarin as synthetic substrate); Homo sapiens [Irie 2008a]
- 0.000002 mM for N-(4-benzyl-1-methylpiperidin-4-yl)-2-cyano-4-[(spiro[2.5]oct-6-ylmethyl)amino]pyrimidine-5-carboxamide (inhibition is determined by a fluorometric assay with recombinant Cat S); Homo sapiens [Irie 2008b]
- 0.0000023 mM for (4R)-1-acetyl-N-[1-(1,3-benzoxazol-2-yl)-1-oxobutan-2-yl]-4-[(2-chlorophenyl)sulfonyl]-L-prolinamide (pH and temperature not specified in the publication); Homo sapiens [Kim. M.; Jeon. J.; Song. J.; Suh. K.H.; Kim. Y.H.; Min. K.H.; Lee. K.O. 2013]
- 0.0000024 mM for (4R)-N-[1-(1,3-benzoxazol-2-yl)-1-oxobutan-2-yl]-1-(2-methylpropanoyl)-4-(phenylsulfonyl)-L-prolinamide (pH and temperature not specified in the publication); Homo sapiens [Kim. M.; Jeon. J.; Song. J.; Suh. K.H.; Kim. Y.H.; Min. K.H.; Lee. K.O. 2013]
- 0.0000025 mM for methyl (2R)-3-[(1-cyanocyclopropyl)amino]-3-oxo-2-[[(1S)-2,2,2-trifluoro-1-phenylethyl]amino]propane-1-sulfinate; Homo sapiens [Gauthier 2007]
- 0.0000025 mM for N-(1-cyanocyclopropyl)-3-(methylsulfonyl)-N2-[(1S)-2,2,2-trifluoro-1-phenylethyl]-L-alaninamide; Homo sapiens [Wiener 2010c]
- 0.0000027 mM for (4R)-N-[1-(1,3-benzoxazol-2-yl)-1-oxobutan-2-yl]-4-(phenylsulfonyl)-1-(trifluoroacetyl)-L-prolinamide (pH and temperature not specified in the publication); Homo sapiens [Kim. M.; Jeon. J.; Song. J.; Suh. K.H.; Kim. Y.H.; Min. K.H.; Lee. K.O. 2013]
- 0.0000029 mM for N2-(biphenyl-3-ylacetyl)-3-cyclohexyl-N-[2-[(4-methoxyphenyl)amino]ethyl]-L-alaninamide (IC50: 2.9 nM); Homo sapiens [Liu 2005]
- 0.000003 mM for (4R)-N-[1-(1,3-benzoxazol-2-yl)-1-oxobutan-2-yl]-1-benzoyl-4-(phenylsulfonyl)-L-prolinamide (pH and temperature not specified in the publication); Homo sapiens [Kim. M.; Jeon. J.; Song. J.; Suh. K.H.; Kim. Y.H.; Min. K.H.; Lee. K.O. 2013]
- 0.000003 mM for 2-cyano-4-[[1-(2-hydroxyethyl)piperidin-4-yl]methoxy]-N-methyl-6-[(spiro[3.5]non-7-ylmethyl)amino]pyrimidine-5-carboxamide (determined by a fluorometric assay with recombinant catS employing L-Leu-Leu-Arg-7-amido-4-methylcoumarin as synthetic substrate); Homo sapiens [Irie 2008c]
- 0.000003 mM for 2-cyano-N-[5-[(1-methylpiperidin-4-yl)oxy]biphenyl-2-yl]-4-[(spiro[2.5]oct-6-ylmethyl)amino]pyrimidine-5-carboxamide (inhibition is determined by a fluorometric assay with recombinant Cat S); Homo sapiens [Irie 2008b]
- 0.000003 mM for 2-cyano-N-methyl-4-[(1-methylpiperidin-4-yl)methoxy]-6-[(spiro[3.5]non-7-ylmethyl)amino]pyrimidine-5-carboxamide (determined by a fluorometric assay with recombinant catS employing L-Leu-Leu-Arg-7-amido-4-methylcoumarin as synthetic substrate); Homo sapiens [Irie 2008c]
- 0.000003 mM for 2-cyano-N-methyl-4-[(1-methylpiperidin-4-yl)methoxy]-6-[(spiro[4.5]dec-8-ylmethyl)amino]pyrimidine-5-carboxamide (determined by a fluorometric assay with recombinant catS employing L-Leu-Leu-Arg-7-amido-4-methylcoumarin as synthetic substrate); Homo sapiens [Irie 2008c]
- 0.000003 mM for 2-cyano-N-methyl-4-[[1-(1-methylethyl)piperidin-4-yl]methoxy]-6-[(spiro[3.5]non-7-ylmethyl)amino]pyrimidine-5-carboxamide (determined by a fluorometric assay with recombinant catS employing L-Leu-Leu-Arg-7-amido-4-methylcoumarin as synthetic substrate); Homo sapiens [Irie 2008c]
- 0.000003 mM for N2-(7-chloro-1,3-benzoxazol-2-yl)-3-cyclohexyl-N-[2-(5-fluoro-3,3-dimethyl-2,3-dihydro-1H-indol-1-yl)-1-methylethyl]-L-alaninamide (IC50: 3 nM); Homo sapiens [Tully 2006a]
- 0.000003 mM for tert-butyl [(2S)-1-(2-cyanopyrazolidin-1-yl)-4-methyl-1-oxopentan-2-yl]carbamate; Homo sapiens [Wiener 2010c]
- 0.0000031 mM for (4R)-N-[1-(1,3-benzoxazol-2-yl)-1-oxobutan-2-yl]-4-(phenylsulfonyl)-1-propanoyl-L-prolinamide (pH and temperature not specified in the publication); Homo sapiens [Kim. M.; Jeon. J.; Song. J.; Suh. K.H.; Kim. Y.H.; Min. K.H.; Lee. K.O. 2013]
- 0.0000032 mM for (4R)-1-acetyl-N-[1-(1,3-benzoxazol-2-yl)-1-oxobutan-2-yl]-4-[(4-fluorophenyl)sulfonyl]-L-prolinamide (pH and temperature not specified in the publication); Homo sapiens [Kim. M.; Jeon. J.; Song. J.; Suh. K.H.; Kim. Y.H.; Min. K.H.; Lee. K.O. 2013]
- 0.0000032 mM for (4R)-1-acetyl-N-[1-(1,3-benzoxazol-2-yl)-1-oxobutan-2-yl]-4-[[4-(1H-pyrazol-1-yl)phenyl]sulfonyl]-L-prolinamide (pH and temperature not specified in the publication); Homo sapiens [Kim. M.; Jeon. J.; Song. J.; Suh. K.H.; Kim. Y.H.; Min. K.H.; Lee. K.O. 2013]
- 0.0000033 mM for (4R)-1-acetyl-N-[(2S)-1-(1,3-benzoxazol-2-yl)-1-oxobutan-2-yl]-4-(phenylsulfonyl)-L-prolinamide (pH and temperature not specified in the publication); Homo sapiens [Kim. M.; Jeon. J.; Song. J.; Suh. K.H.; Kim. Y.H.; Min. K.H.; Lee. K.O. 2013]
- 0.0000033 mM for (4R)-1-acetyl-N-[1-(1,3-benzoxazol-2-yl)-1-oxobutan-2-yl]-4-(phenylsulfonyl)-L-prolinamide (pH and temperature not specified in the publication); Homo sapiens [Kim. M.; Jeon. J.; Song. J.; Suh. K.H.; Kim. Y.H.; Min. K.H.; Lee. K.O. 2013]
- 0.0000033 mM for (4R)-N-[1-(1,3-benzoxazol-2-yl)-1-oxobutan-2-yl]-1-(3-methoxypropanoyl)-4-(phenylsulfonyl)-L-prolinamide (pH and temperature not specified in the publication); Homo sapiens [Kim. M.; Jeon. J.; Song. J.; Suh. K.H.; Kim. Y.H.; Min. K.H.; Lee. K.O. 2013]
- 0.0000033 mM for (4R)-N-[1-(1,3-benzoxazol-2-yl)-1-oxobutan-2-yl]-1-(cyclohexylcarbonyl)-4-(phenylsulfonyl)-L-prolinamide (pH and temperature not specified in the publication); Homo sapiens [Kim. M.; Jeon. J.; Song. J.; Suh. K.H.; Kim. Y.H.; Min. K.H.; Lee. K.O. 2013]
- 0.0000033 mM for (4R)-N-[1-(1,3-benzoxazol-2-yl)-1-oxobutan-2-yl]-4-(phenylsulfonyl)-1-(pyridin-4-ylcarbonyl)-L-prolinamide (pH and temperature not specified in the publication); Homo sapiens [Kim. M.; Jeon. J.; Song. J.; Suh. K.H.; Kim. Y.H.; Min. K.H.; Lee. K.O. 2013]
- 0.0000033 mM for 3-cyclohexyl-N-[2-[(4-methoxyphenyl)amino]ethyl]-N2-([5-[3-(trifluoromethyl)phenyl]furan-2-yl]acetyl)-L-alaninamide (IC50: 3.3 nM); Homo sapiens [Liu 2005]
- 0.0000035 mM for (4R)-N-[1-(1,3-benzoxazol-2-yl)-1-oxobutan-2-yl]-1-(methylsulfinyl)-4-(phenylsulfonyl)-L-prolinamide (pH and temperature not specified in the publication); Homo sapiens [Kim. M.; Jeon. J.; Song. J.; Suh. K.H.; Kim. Y.H.; Min. K.H.; Lee. K.O. 2013]
- 0.0000035 mM for (4R)-N-[1-(1,3-benzoxazol-2-yl)-1-oxobutan-2-yl]-4-(phenylsulfonyl)-1-(pyridin-3-ylcarbonyl)-L-prolinamide (pH and temperature not specified in the publication); Homo sapiens [Kim. M.; Jeon. J.; Song. J.; Suh. K.H.; Kim. Y.H.; Min. K.H.; Lee. K.O. 2013]
- 0.0000037 mM for (4R)-N-[1-(1,3-benzoxazol-2-yl)-1-oxobutan-2-yl]-4-(phenylsulfonyl)-1-(pyrrolidin-1-ylcarbonyl)-L-prolinamide (pH and temperature not specified in the publication); Homo sapiens [Kim. M.; Jeon. J.; Song. J.; Suh. K.H.; Kim. Y.H.; Min. K.H.; Lee. K.O. 2013]
- 0.0000039 mM for 2-[4-ethoxy-3-(trifluoromethyl)phenyl]-9H-purine-6-carbonitrile (pH and temperature not specified in the publication); Homo sapiens [Cai 2010b]
- 0.000004 mM for 2-cyano-N-[(1R)-2-pyridin-2-yl-1-(pyrrolidin-1-ylmethyl)ethyl]-4-[(spiro[2.5]oct-6-ylmethyl)amino]pyrimidine-5-carboxamide (inhibition is determined by a fluorometric assay with recombinant Cat S); Homo sapiens [Irie 2008b]
- 0.000004 mM for 2-cyano-N-methyl-4-[2-(1-methylpiperidin-4-yl)ethoxy]-6-[(spiro[3.5]non-7-ylmethyl)amino]pyrimidine-5-carboxamide; Homo sapiens [Wiener 2010c]
- 0.000004 mM for 2-cyano-N-methyl-4-[2-(1-methylpiperidin-4-yl)ethoxy]-6-[(spiro[3.5]non-7-ylmethyl)amino]pyrimidine-5-carboxamide (determined by a fluorometric assay with recombinant catS employing L-Leu-Leu-Arg-7-amido-4-methylcoumarin as synthetic substrate); Homo sapiens [Irie 2008c]
- 0.000004 mM for 3-cyclohexyl-N-[2-[(4-methoxyphenyl)amino]ethyl]-N2-[(4-morpholin-4-ylphenyl)acetyl]-L-alaninamide (IC50: 4.0 nM); Homo sapiens [Liu 2005]
- 0.000004 mM for tert-butyl [(2S)-1-(2-cyanopyrazolidin-1-yl)-1-oxo-3-phenylpropan-2-yl]carbamate; Homo sapiens [Wiener 2010c]
- 0.000004 mM for tert-butyl [(2S)-1-(2-cyanotetrahydropyridazin-1(2H)-yl)-3-methyl-1-oxobutan-2-yl]carbamate; Homo sapiens [Wiener 2010c]
- 0.0000041 mM for (4R)-N-[1-(1,3-benzoxazol-2-yl)-1-oxobutan-2-yl]-1-(biphenyl-4-ylcarbonyl)-4-(phenylsulfonyl)-L-prolinamide (pH and temperature not specified in the publication); Homo sapiens [Kim. M.; Jeon. J.; Song. J.; Suh. K.H.; Kim. Y.H.; Min. K.H.; Lee. K.O. 2013]
- 0.0000043 mM for (4R)-1-acetyl-N-[(2R)-1-(1,3-benzoxazol-2-yl)-1-oxobutan-2-yl]-4-(phenylsulfonyl)-L-prolinamide (pH and temperature not specified in the publication); Homo sapiens [Kim. M.; Jeon. J.; Song. J.; Suh. K.H.; Kim. Y.H.; Min. K.H.; Lee. K.O. 2013]
- 0.0000044 mM for N-[(3S)-4-benzyloxy-3-[[[1-[(4-morpholinylcarbonyl)-amino]cyclohexyl-L-alanyl]carbonyl]amino]-1,2-dioxobutyl]glycine ethyl ester (pH 6.5, 37°C); Homo sapiens [Chen 2010]
- 0.0000045 mM for 2-[4-ethoxy-3-(trifluoromethyl)phenyl]-9-(2-hydroxyethyl)-9H-purine-6-carbonitrile (pH and temperature not specified in the publication); Homo sapiens [Cai 2010b]
- 0.0000045 mM for 4-[4-(3-hydroxypropoxy)-3-(trifluoromethyl)phenyl]pyrimidine-2-carbonitrile (pH and temperature not specified in the publication); Homo sapiens [Cai 2010c]
- 0.000005 mM for 2-([[(2R)-3-[(1-cyanocyclopropyl)amino]-3-oxo-2-[[(1S)-2,2,2-trifluoro-1-phenylethyl]amino]propyl]sulfinyl]oxy)-1,3-thiazolidine; Homo sapiens [Gauthier 2007]
- 0.000005 mM for 2-cyano-N-methyl-4-(piperidin-4-ylmethoxy)-6-[(spiro[3.5]non-7-ylmethyl)amino]pyrimidine-5-carboxamide (determined by a fluorometric assay with recombinant catS employing L-Leu-Leu-Arg-7-amido-4-methylcoumarin as synthetic substrate); Homo sapiens [Irie 2008c]
- 0.000005 mM for 2-cyano-N-methyl-4-[(spiro[3.5]non-7-ylmethyl)amino]-6-[(2,2,6,6-tetramethylpiperidin-4-yl)oxy]pyrimidine-5-carboxamide; Homo sapiens [Wiener 2010c]
- 0.000005 mM for 2-cyano-N-methyl-4-[(spiro[3.5]non-7-ylmethyl)amino]-6-[(2,2,6,6-tetramethylpiperidin-4-yl)oxy]pyrimidine-5-carboxamide (determined by a fluorometric assay with recombinant catS employing L-Leu-Leu-Arg-7-amido-4-methylcoumarin as synthetic substrate); Homo sapiens [Irie 2008c]
- 0.000005 mM for 3-cyclohexyl-N-[2-[(4-methoxyphenyl)amino]ethyl]-N2-(naphthalen-2-ylacetyl)-L-alaninamide (IC50: 5.0 nM); Homo sapiens [Liu 2005]
- 0.000005 mM for 6-[[4-(4-acetylpiperazin-1-yl)phenoxy]methyl]-7-(2-cyclopentylethyl)-7H-pyrrolo[2,3-d]pyrimidine-2-carbonitrile; Homo sapiens [Wiener 2010c]
- 0.000005 mM for methyl (3S)-3-[[3-cyclohexyl-N-(morpholin-4-ylcarbonyl)-L-alanyl]amino]-4-[[4-(trifluoromethoxy)phenyl]amino]butane-1-sulfinate; Rattus norvegicus [Tully 2006c]
- 0.000005 mM for N2-1,3-benzoxazol-2-yl-N-[(1R)-2-(benzyloxy)-1-[(5-fluoro-2,3-dihydro-1H-indol-1-yl)methyl]ethyl]-3-cyclohexyl-L-alaninamide (IC50: 5 nM); Homo sapiens [Tully 2006a]
- 0.0000055 mM for N-[(2S)-1-[[(1R)-2-(benzyloxy)-1-cyanoethyl]amino]-3-cyclohexyl-1-oxopropan-2-yl]morpholine-4-carboxamide (pH 6.5, 37°C); Homo sapiens [Chen 2010]
- 0.000006 mM for (3-[[2-cyano-7-(2-cyclohexylethyl)-7H-pyrrolo[2,3-d]pyrimidine-6-yl]methoxy]phenyl)acetic acid (inhibition profiles are determined by a fluorometric assay with recombinant CAT S employing Z-Leu-Leu-Arg-7-amido-4-methylcoumarin as synthetic substrate); Homo sapiens [Irie 2008a]
- 0.000006 mM for 2-cyano-4-(2-hydroxyethoxy)-N-methyl-6-[(spiro[3.5]non-7-ylmethyl)amino]pyrimidine-5-carboxamide; Homo sapiens [Wiener 2010c]
- 0.000006 mM for 2-cyano-4-(2-hydroxyethoxy)-N-methyl-6-[(spiro[3.5]non-7-ylmethyl)amino]pyrimidine-5-carboxamide (determined by a fluorometric assay with recombinant catS employing L-Leu-Leu-Arg-7-amido-4-methylcoumarin as synthetic substrate); Homo sapiens [Irie 2008c]
- 0.000006 mM for 2-cyano-N-[(1-methyl-4-phenylpiperidin-4-yl)methyl]-4-[(spiro[2.5]oct-6-ylmethyl)amino]pyrimidine-5-carboxamide (inhibition is determined by a fluorometric assay with recombinant Cat S); Homo sapiens [Irie 2008b]
- 0.000006 mM for 4-[4-ethoxy-3-(trifluoromethyl)phenyl]-6-propylpyrimidine-2-carbonitrile (pH and temperature not specified in the publication); Homo sapiens [Cai 2010b, Cai 2010c]
- 0.000006 mM for 7-(2-cyclohexylethyl)-6-[(pyridine-2-ylsulfanyl)methyl]-7H-pyrrolo[2,3-d]pyrimidine-2-carbonitrile (inhibition profiles are determined by a fluorometric assay with recombinant CAT S employing Z-Leu-Leu-Arg-7-amido-4-methylcoumarin as synthetic substrate); Homo sapiens [Irie 2008a]
- 0.000006 mM for N-[(1S)-1-(cyclohexylmethyl)-2-oxo-2-[(2-[[4-(trifluoromethoxy)phenyl]amino]ethyl)amino]ethyl]furan-3-carboxamide; Rattus norvegicus [Tully 2006c]
- 0.000006 mM for N-[(1S)-1-(cyclohexylmethyl)-2-oxo-2-[(2-[[4-(trifluoromethoxy)phenyl]amino]ethyl)amino]ethyl]furan-3-carboxamide (IC50: 6 nM); Homo sapiens [Tully 2006a]
- 0.0000064 mM for methyl (2R)-3-[(1-cyanocyclopropyl)amino]-3-oxo-2-[[(1S)-2,2,2-trifluoro-1-(3-fluorophenyl)ethyl]amino]propane-1-sulfinate; Homo sapiens [Gauthier 2007]
- 0.0000069 mM for 9-[3-(dimethylamino)propyl]-2-[4-ethoxy-3-(trifluoromethyl)phenyl]-9H-purine-6-carbonitrile (pH and temperature not specified in the publication); Homo sapiens [Cai 2010b]
- 0.000007 mM for 2-([5-[1-[2-hydroxy-3-[4-(pyridin-2-yl)piperidin-1-yl]propyl]-5-(methylsulfonyl)-4,5,6,7-tetrahydro-1H-pyrazolo[4,3-c]pyridin-3-yl]-2-(trifluoromethyl)phenyl]sulfanyl)-1-[(3R)-3-hydroxypyrrolidin-1-yl]ethanone; Homo sapiens [Wiener 2010b]
- 0.000007 mM for 2-([5-[1-[2-hydroxy-3-[4-(pyridin-2-yl)piperidin-1-yl]propyl]-5-(methylsulfonyl)-4,5,6,7-tetrahydro-1H-pyrazolo[4,3-c]pyridin-3-yl]-2-(trifluoromethyl)phenyl]sulfanyl)-1-[(3S)-3-hydroxypyrrolidin-1-yl]ethanone; Homo sapiens [Wiener 2010b]
- 0.000007 mM for 2-cyano-N-(1-methyl-4-phenylpiperidin-4-yl)-4-[(spiro[2.5]oct-6-ylmethyl)amino]pyrimidine-5-carboxamide (inhibition is determined by a fluorometric assay with recombinant Cat S); Homo sapiens [Irie 2008b]
- 0.000007 mM for 3-[[2-cyano-7-(2-cyclohexylethyl)-7H-pyrrolo[2,3-d]pyrimidine-6-yl]methoxy]benzamide (inhibition profiles are determined by a fluorometric assay with recombinant CAT S employing Z-Leu-Leu-Arg-7-amido-4-methylcoumarin as synthetic substrate); Homo sapiens [Irie 2008a]
- 0.000007 mM for 6-(4-chlorobenzyl)-7-(2-cyclopentylethyl)-7H-pyrrolo[2,3-d]pyrimidine-2-carbonitrile (inhibition profiles are determined by a fluorometric assay with recombinant CAT S employing Z-Leu-Leu-Arg-7-amido-4-methylcoumarin as synthetic substrate); Homo sapiens [Irie 2008a]
- 0.000007 mM for morpholine-4-carboxylic acid [1S-[1S-[(2-hydroxy-benzoyl)-hydrazonomethyl]-3-phenyl-propylcarbamoyl]-3-methyl-butyl]-amide (IC50: 7 nM); Homo sapiens [Cywin 2003]
- 0.0000071 mM for N2-[[5-(4-chlorophenyl)furan-2-yl]acetyl]-3-cyclohexyl-N-[2-[(4-methoxyphenyl)amino]ethyl]-L-alaninamide (IC50: 7.1 nM); Homo sapiens [Liu 2005]
- 0.0000072 mM for 2-[4-ethoxy-3-(trifluoromethyl)phenyl]-9-ethyl-9H-purine-6-carbonitrile (pH and temperature not specified in the publication); Homo sapiens [Cai 2010b]
- 0.0000072 mM for 6-[4-[3-(4-ethylpiperazin-1-yl)propoxy]-3-(trifluoromethyl)phenyl]-1-methyl-1H-imidazo[4,5-c]pyridine-4-carbonitrile (pH and temperature not specified in the publication); Homo sapiens [Cai 2010a]
- 0.0000074 mM for N2-[(3'-chlorobiphenyl-4-yl)acetyl]-3-cyclohexyl-N-[2-[(4-methoxyphenyl)amino]ethyl]-L-alaninamide (IC50: 7.4 nM); Homo sapiens [Liu 2005]
- 0.0000078 mM for 1-methyl-6-[4-[(3-oxopiperazin-1-yl)oxy]-3-(trifluoromethyl)phenyl]-1H-imidazo[4,5-c]pyridine-4-carbonitrile (pH and temperature not specified in the publication); Homo sapiens [Cai 2010a]
- 0.0000078 mM for 1-methyl-6-[4-[2-(2-oxopyrrolidin-1-yl)ethoxy]-3-(trifluoromethyl)phenyl]-1H-imidazo[4,5-c]pyridine-4-carbonitrile (pH and temperature not specified in the publication); Homo sapiens [Cai 2010a]
- 0.000008 mM for 3-cyclohexyl-N-[2-[(4-methoxyphenyl)amino]ethyl]-N2-[(3-phenoxyphenyl)acetyl]-L-alaninamide (IC50: 8.0 nM); Homo sapiens [Liu 2005]
- 0.000008 mM for N-(4-[[2-cyano-7-(2-cyclohexylethyl)-7H-pyrrolo[2,3-d]pyrimidin-6-yl]methoxy]phenyl)acetamide; Homo sapiens [Wiener 2010c]
- 0.000008 mM for N-(4-[[2-cyano-7-(2-cyclohexylethyl)-7H-pyrrolo[2,3-d]pyrimidine-6-yl]methoxy]phenyl)acetamide (inhibition profiles are determined by a fluorometric assay with recombinant CAT S employing Z-Leu-Leu-Arg-7-amido-4-methylcoumarin as synthetic substrate); Homo sapiens [Irie 2008a]
- 0.0000083 mM for 1-methyl-6-[4-[2-(piperidin-4-yl)ethoxy]-3-(trifluoromethyl)phenyl]-1H-imidazo[4,5-c]pyridine-4-carbonitrile (pH and temperature not specified in the publication); Homo sapiens [Cai 2010a]
- 0.000009 mM for 6-[[4-(4-acetylpiperazin-1-yl)phenoxy]methyl]-7-(2-cyclohexylethyl)-7H-pyrrolo[2,3-d]pyrimidine-2-carbonitrile; Homo sapiens [Wiener 2010c]
- 0.000009 mM for 6-[[4-(4-acetylpiperazine-1-yl)phenoxy]methyl]-7-(2-cyclohexylethyl)-7H-pyrrolo[2,3-d]pyrimidine-2-carbonitrile (inhibition profiles are determined by a fluorometric assay with recombinant CAT S employing Z-Leu-Leu-Arg-7-amido-4-methylcoumarin as synthetic substrate); Homo sapiens [Irie 2008a]
- 0.0000091 mM for N2-(biphenyl-4-ylacetyl)-3-cyclohexyl-N-[2-[(4-methoxyphenyl)amino]ethyl]-L-alaninamide (IC50: 9.1 nM); Homo sapiens [Liu 2005]
- 0.0000094 mM for N2-[(5-chloro-1-benzofuran-2-yl)acetyl]-3-cyclohexyl-N-[2-[(4-methoxyphenyl)amino]ethyl]-L-alaninamide (IC50: 9.4 nM); Homo sapiens [Liu 2005]
- 0.0000095 mM for 1-methyl-6-[4-[3-(4-methylpiperazin-1-yl)propoxy]-3-(trifluoromethyl)phenyl]-1H-imidazo[4,5-c]pyridine-4-carbonitrile (pH and temperature not specified in the publication); Homo sapiens [Cai 2010a]
- 0.00001 mM for (2S)-1-[3-[4-chloro-3-[(4-chlorophenyl)ethynyl]phenyl]-5-(methylsulfonyl)-4,5,6,7-tetrahydro-1H-pyrazolo[4,3-c]pyridin-1-yl]-3-(1'-methyl-4,4'-bipiperidin-1-yl)propan-2-ol; Homo sapiens [Ameriks 2009b]

References:
[Cywin 2003] Cywin, C.L.; Firestone, R.A.; McNeil, D.W.; Grygon, C.A.; Crane, K.M.; White, D.M.; Kinkade, P.R.; Hopkins, J.L.; Davidson, W.; Labadia, M.E.; Wildeson, J.; Morelock, M.M.; Peterson, J.D.; Raymond, E.L.; Brown, M.L.; Spero, D.M. The design of potent hydrazones and disulfides as cathepsin S inhibitors (2003), Bioorg. Med. Chem., 11, 733-740.
[Rydzewski 2002] Rydzewski, R.M.; Bryant, C.; Oballa, R.; Wesolowski, G.; Rodan, S.B.; Bass, K.E.; Wong, D.H. Peptidic 1-cyanopyrrolidines: synthesis and SAR of a series of potent, selective cathepsin inhibitors (2002), Bioorg. Med. Chem., 10, 3277-3284.
[Robichaud 2003] Robichaud, J.; Oballa, R.; Prasit, P.; Falgueyret, J.P.; Percival, M.D.; Wesolowski, G.; Rodan, S.B.; Kimmel, D.; Johnson, C.; Bryant, C.; Venkatraman, S.; Setti, E.; Mendonca, R.; Palmer, J.T. A novel class of nonpeptidic biaryl inhibitors of human cathepsin K (2003), J. Med. Chem., 46, 3709-3727.
[Liu 2005] Liu, H.; Tully, D.C.; Epple, R.; Bursulaya, B.; Li, J.; Harris, J.L.; Williams, J.A.; Russo, R.; Tumanut, C.; Roberts, M.J.; Alper, P.B.; He, Y.; Karanewsky, D.S. Design and synthesis of arylaminoethyl amides as noncovalent inhibitors of cathepsin S. Part 1 (2005), Bioorg. Med. Chem. Lett., 15, 4979-4984.
[Tully 2006a] Tully, D.C.; Liu, H.; Alper, P.B.; Chatterjee, A.K.; Epple, R.; Roberts, M.J.; Williams, J.A.; Nguyen, K.T.; Woodmansee, D.H.; Tumanut, C.; Li, J.; Spraggon, G.; Chang, J.; Tuntland, T.; Harris, J.L.; Karanewsky, D.S. Synthesis and evaluation of arylaminoethyl amides as noncovalent inhibitors of cathepsin S. Part 3: heterocyclic P3 (2006), Bioorg. Med. Chem. Lett., 16, 1975-1980.
[Tully 2006c] Tully, D.C.; Liu, H.; Chatterjee, A.K.; Alper, P.B.; Epple, R.; Williams, J.A.; Roberts, M.J.; Woodmansee, D.H.; Masick, B.T.; Tumanut, C.; Li, J.; Spraggon, G.; Hornsby, M.; Chang, J.; Tuntland, T.; Hollenbeck, T.; Gordon, P.; Harris, J.L.; Karanewsky, D.S. Synthesis and SAR of arylaminoethyl amides as noncovalent inhibitors of cathepsin S: P3 cyclic ethers (2006), Bioorg. Med. Chem. Lett., 16, 5112-5117.
[Bekkali 2007] Bekkali, Y.; Thomson, D.S.; Betageri, R.; Emmanuel, M.J.; Hao, M.H.; Hickey, E.; Liu, W.; Patel, U.; Ward, Y.D.; Young, E.R.; Nelson, R.; Kukulka, A.; Brown, M.L.; Crane, K.; White, D.; Freeman, D.M.; Labadia, M.E.; Wildeson, J.; Spero, D.M. Identification of a novel class of succinyl-nitrile-based cathepsin S inhibitors (2007), Bioorg. Med. Chem. Lett., 17, 2465-2469.
[Chatterjee 2007] Chatterjee, A.K.; Liu, H.; Tully, D.C.; Guo, J.; Epple, R.; Russo, R.; Williams, J.; Roberts, M.; Tuntland, T.; Chang, J.; Gordon, P.; Hollenbeck, T.; Tumanut, C.; Li, J.; Harris, J.L. Synthesis and SAR of succinamide peptidomimetic inhibitors of cathepsin S (2007), Bioorg. Med. Chem. Lett., 17, 2899-2903.
[Gauthier 2007] Gauthier, J.Y.; Black, W.C.; Courchesne, I.; Cromlish, W.; Desmarais, S.; Houle, R.; Lamontagne, S.; Li, C.S.; Masse, F.; McKay, D.J.; Ouellet, M.; Robichaud, J.; Truchon, J.F.; Truong, V.L.; Wang, Q.; Percival, M.D. The identification of potent, selective, and bioavailable cathepsin S inhibitors (2007), Bioorg. Med. Chem. Lett., 17, 4929-4933.
[Irie 2008a] Irie, O.; Ehara, T.; Iwasaki, A.; Yokokawa, F.; Sakaki, J.; Hirao, H.; Kanazawa, T.; Teno, N.; Horiuchi, M.; Umemura, I.; Gunji, H.; Masuya, K.; Hitomi, Y.; Iwasaki, G.; Nonomura, K.; Tanabe, K.; Fukaya, H.; Kosaka, T.; Snell, C.R.; Hallett, A. Discovery of selective and nonpeptidic cathepsin S inhibitors (2008), Bioorg. Med. Chem. Lett., 18, 3959-3962.
[Irie 2008b] Irie, O.; Yokokawa, F.; Ehara, T.; Iwasaki, A.; Iwaki, Y.; Hitomi, Y.; Konishi, K.; Kishida, M.; Toyao, A.; Masuya, K.; Gunji, H.; Sakaki, J.; Iwasaki, G.; Hirao, H.; Kanazawa, T.; Tanabe, K.; Kosaka, T.; Hart, T.W.; Hallett, A. 4-Amino-2-cyanopyrimidines: novel scaffold for nonpeptidic cathepsin S inhibitors (2008), Bioorg. Med. Chem. Lett., 18, 4642-4646.
[Irie 2008c] Irie, O.; Kosaka, T.; Kishida, M.; Sakaki, J.; Masuya, K.; Konishi, K.; Yokokawa, F.; Ehara, T.; Iwasaki, A.; Iwaki, Y.; Hitomi, Y.; Toyao, A.; Gunji, H.; Teno, N.; Iwasaki, G.; Hirao, H.; Kanazawa, T.; Tanabe, K.; Hiestand, P.C.; Malcangio, M.; Fox, A.J.; Bevan, S.J.; Yaqoob, M.; Culshaw, A.J.; Hart, T.W.; Hallet, A. Overcoming hERG issues for brain-penetrating cathepsin S inhibitors: 2-cyanopyrimidines. Part 2 (2008), Bioorg. Med. Chem. Lett., 18, 5280-5284.
[Markt 2008] Markt, P.; McGoohan, C.; Walker, B.; Kirchmair, J.; Feldmann, C.; De Martino, G.; Spitzer, G.; Distinto, S.; Schuster, D.; Wolber, G.; Laggner, C.; Langer, T. Discovery of novel cathepsin S inhibitors by pharmacophore-based virtual high-throughput screening (2008), J. Chem. Inf. Model., 48, 1693-1705.
[Coppini 2010] Coppini, L.P.; Barros, N.M.; Oliveira, M.; Hirata, I.Y.; Alves, M.F.; Paschoalin, T.; Assis, D.M.; Juliano, M.A.; Puzer, L.; Broemme, D.; Carmona, A.K. Plasminogen hydrolysis by cathepsin S and identification of derived peptides as selective substrate for cathepsin V and cathepsin L inhibitor (2010), Biol. Chem., 391, 561-570.
[Ameriks 2009b] Ameriks, M.K.; Cai, H.; Edwards, J.P.; Gebauer, D.; Gleason, E.; Gu, Y.; Karlsson, L.; Nguyen, S.; Sun, S.; Thurmond, R.L.; Zhu, J. Pyrazole-based arylalkyne cathepsin S inhibitors. Part II: optimization of cellular potency (2009), Bioorg. Med. Chem. Lett., 19, 6135-6139.
[Wiener 2010b] Wiener, D.K.; Lee-Dutra, A.; Bembenek, S.; Nguyen, S.; Thurmond, R.L.; Sun, S.; Karlsson, L.; Grice, C.A.; Jones, T.K.; Edwards, J.P. Thioether acetamides as P3 binding elements for tetrahydropyrido-pyrazole cathepsin S inhibitors (2010), Bioorg. Med. Chem. Lett., 20, 2379-2382.
[Li 2009] Li, J.; Petrassi, H.; Tumanut, C.; Masick, B.; Trussell, C.; Harris, J. Substrate optimization for monitoring cathepsin C activity in live cells (2009), Bioorg. Med. Chem., 17, 1064-1070.
[Wiener 2010c] Wiener, J.J.; Sun, S.; Thurmond, R.L. Recent advances in the design of cathepsin S inhibitors (2010), Curr. Top. Med. Chem., 10, 717-732.
[Chen 2010] Chen, J.C.; Uang, B.J.; Lyu, P.C.; Chang, J.Y.; Liu, K.J.; Kuo, C.C.; Hsieh, H.P.; Wang, H.C.; Cheng, C.S.; Chang, Y.H.; Chang, M.D.; Chang, W.S.; Lin, C.C. Design and synthesis of alpha-ketoamides as cathepsin S inhibitors with potential applications against tumor invasion and angiogenesis (2010), J. Med. Chem., 53, 4545-4549.
[Cai 2010a] Cai, J.; Baugh, M.; Black, D.; Long, C.; Jonathan Bennett, D.; Dempster, M.; Fradera, X.; Gillespie, J.; Andrews, F.; Boucharens, S.; Bruin, J.; Cameron, K.S.; Cumming, I.; Hamilton, W.; Jones, P.S.; Kaptein, A.; Kinghorn, E.; Maidment, M.; Martin, I.; Mitchell, A.; Rankovic, Z.; Robinson, J.; Scullion, P.; Uitdehaag, J.C.; Vink, P.; Westwood, P.; van Zeeland, M.; van Berkom, L.; Bastiani, M.; Meulemans, T. 6-Phenyl-1H-imidazo[4,5-c]pyridine-4-carbonitrile as cathepsin S inhibitors (2010), Bioorg. Med. Chem. Lett., 20, 4350-4354.
[Cai 2010b] Cai, J.; Bennett, D.J.; Rankovic, Z.; Dempster, M.; Fradera, X.; Gillespie, J.; Cumming, I.; Finlay, W.; Baugh, M.; Boucharens, S.; Bruin, J.; Cameron, K.S.; Hamilton, W.; Kerr, J.; Kinghorn, E.; McGarry, G.; Robinson, J.; Scullion, P.; Uitdehaag, J.C.; van Zeeland, M.; Potin, D.; Saniere, L.; Fouquet, A.; Chevallier, F.; Deronzier, H.; Dorleans, C.; Nicolai, E. 2-Phenyl-9H-purine-6-carbonitrile derivatives as selective cathepsin S inhibitors (2010), Bioorg. Med. Chem. Lett., 20, 4447-4450.
[Cai 2010c] Cai, J.; Fradera, X.; van Zeeland, M.; Dempster, M.; Cameron, K.S.; Bennett, D.J.; Robinson, J.; Popplestone, L.; Baugh, M.; Westwood, P.; Bruin, J.; Hamilton, W.; Kinghorn, E.; Long, C.; Uitdehaag, J.C. 4-(3-Trifluoromethylphenyl)-pyrimidine-2-carbonitrile as cathepsin S inhibitors: N3, not N1 is critically important (2010), Bioorg. Med. Chem. Lett., 20, 4507-4510.
[Kim. M.; Jeon. J.; Song. J.; Suh. K.H.; Kim. Y.H.; Min. K.H.; Lee. K.O. 2013] Kim. M.; Jeon. J.; Song. J.; Suh. K.H.; Kim. Y.H.; Min. K.H.; Lee. K.O. Synthesis of proline analogues as potent and selective cathepsin S inhibitors (2013), Bioorg. Med. Chem. Lett., 23, 3140-3144.